MNXR133517: phosphopyruvate hydratase

Reaction: (Z)-3-Fluoro-phosphoenolpyruvate + H2O = 3-Fluoro-2-phospho-D-glycerate
Not balanced or not checked.
Compounds:
- (Z)-3-Fluoro-phosphoenolpyruvate (MNXM162880; sabiorkM:21237)
- H2O (WATER; mnx:WATER), H2O, charge 0, SMILES [H]O[H]
- 3-Fluoro-2-phospho-D-glycerate (MNXM166170; sabiorkM:22953)
EC numbers: 4.2.1.11 (phosphopyruvate hydratase)

The same reaction in each source database:
- SABIO-RK 7847: H2O + (Z)-3-Fluoro-phosphoenolpyruvate = 3-Fluoro-2-phospho-D-glycerate
